MNXR120829: reaction in the MetaNetX namespace

Reaction: a mycolipanoyl-CoA (MNXM164473) + a reduced two electron carrier (MNXM36) + O2 (MNXM735438) = a mycolipenoyl-CoA (MNXM164474) + Acceptor (MNXM8975) + 2 H2O (WATER)
Not balanced or not checked.
Compounds:
- a mycolipanoyl-CoA (MNXM164473; metacycM:Mycolipanoyl-CoA), C47H81N7O17P3S*, charge -4, SMILES [*]CCCCCCCCCCCCCCCCC[C@H](C)C[C@H](C)C[C@H](C)C(=O)SCCNC(=O)CCNC(=O)[C@H](O)C(C)(C)COP(=O)([O-])OP(=O)([O-])OC[C@H]1O[C@@H](N2C=NC3=C2N=CN=C3N)[C@H](O)[C@@H]1OP(=O)([O-])[O-]
- a reduced two electron carrier (MNXM36; metacycM:Donor-H2), H4*, charge 0, SMILES [H][*]([H])([H])[H]
- O2 (MNXM735438; chebi:15379), O2, charge 0, SMILES O=O
- a mycolipenoyl-CoA (MNXM164474; metacycM:Mycolipenyl-CoA), C47H79N7O17P3S*, charge -4, SMILES [*]CCCCCCCCCCCCCCCCC[C@H](C)C[C@H](C)/C=C(\C)C(=O)SCCNC(=O)CCNC(=O)[C@H](O)C(C)(C)COP(=O)([O-])OP(=O)([O-])OC[C@H]1O[C@@H](N2C=NC3=C2N=CN=C3N)[C@H](O)[C@@H]1OP(=O)([O-])[O-]
- Acceptor (MNXM8975; keggC:C00028)
- H2O (WATER; mnx:WATER), H2O, charge 0, SMILES [H]O[H]
EC numbers: 1.14.19.M9

The same reaction in each source database:
- MetaCyc RXN-17314: a mycolipanoyl-CoA + dioxygen + a reduced two electron carrier => a mycolipenoyl-CoA + 2 H2O + an oxidized electron carrier
- ModelSEED rxn42161: O2 + Donor-H2 + Mycolipanoyl-CoA = 2 H2O + Acceptor + Mycolipenyl-CoA
